Caption: a Leukotriene biosynthesis pathway and inhibition by AZD5718. b Role of leukotrienes in cardiovascular disease. FLAP, 5-lipoxygenase activating protein.
Paper: Design and rationale of FLAVOUR: A phase IIa efficacy study of the 5-lipoxygenase activating protein antagonist AZD5718 in patients with recent myocardial infarction. Eva Prescott, et al. Contemp Clin Trials Commun. 2020 Sep;19:100629. PMC7451793, F1
Pathway figure: Leukotriene biosynthesis pathway and inhibition by AZD5718
